Fucose
Bos taurus, Comparative Toxicogenomics Database, MeSH D005643

Interactions in context:
- GUSB protein results in increased hydrolysis of Fucose (PMID 14701853)
